gamma-linolenate biosynthesis II (animals) (MetaCyc pathway; reactions matched in BKMS-react)

- acyl-CoA 6-desaturase (EC 1.14.19.3) [Homo sapiens FADS2; Mus musculus Fads2]: linoleoyl-CoA + 2 ferrocytochrome b5 + O2 + 2 H+ = gamma-linolenoyl-CoA + 2 ferricytochrome b5 + 2 H2O
   note: natural substrates, protein
   ids: KEGG R03814; MetaCyc 1.14.19.3-RXN; BRENDA BR40397
- long-chain-fatty-acid-CoA ligase (EC 6.2.1.3) [Homo sapiens ACSBG1, ACSBG2, ACSL1, ACSL3, ACSL4, ACSL5, ACSL6, SLC27A1, SLC27A2, SLC27A3, SLC27A4, SLC27A5; Mus musculus Acsbg1, Acsbg2, Acsl1, Acsl3, Acsl4, Acsl5, Acsl6, Slc27a1, Slc27a2, Slc27a3, Slc27a4, Slc27a5; Saccharomyces cerevisiae S288C FAA1, FAA2, FAA3, FAA4; Escherichia coli K-12 fadD; Arabidopsis thaliana LACS1, LACS2, LACS3, LACS4, LACS5, LACS6, LACS7, LACS8, LACS9; Bacillus subtilis subsp. subtilis str. 168 lcfA, lcfB]; firefly luciferase (EC 1.13.12.7): ATP + linoleate + CoA = AMP + diphosphate + linoleoyl-CoA
   note: natural substrates
   ids: MetaCyc RXN-9673; BRENDA BS285
Gene names in square brackets are Swiss-Prot proteins with that EC number.